One subsystem of OptFlux repository model iBif452, a genome-scale metabolic model of an organism that the file does not name: 1 reaction and 1 gene.

- ATP_C10H16N5O13P3 [cytosol] + H2O_H2O [cytosol] + Fe(III)hydroxamate_C9H18O6N3Fe [extraorganism] → ADP_C10H15N5O10P2 [cytosol] + H+ [cytosol] + Phosphate_H3O4P [cytosol] + Fe(III)hydroxamate_C9H18O6N3Fe [cytosol]. ferric-dicitrate transport via ABC system (periplasm), encoded by BIFADO_01254.

Subsystem: Fe(III)hydoxamate